Organism: Burkholderia ambifaria (strain MC40-6)

Sub-pathway: N-formimidoyl-L-glutamate from L-histidine
Step 1 of 3: Histidine ammonia-lyase, gene hutH (BamMC406_2088), UniProt B1YT80, EC 4.3.1.3
  L-histidine = trans-urocanate + NH4(+) [RHEA:21232]
  Location: Cytoplasm
  Evidence for the pathway: by sequence model
Step 3 of 3: Imidazolonepropionase, gene hutI (BamMC406_2084), UniProt B1YT76, EC 3.5.2.7
  4-imidazolone-5-propanoate + H2O = N-formimidoyl-L-glutamate [RHEA:23660]
  Cofactors: Zn(2+), Fe(3+)
  Location: Cytoplasm
  Function: Catalyzes the hydrolytic cleavage of the carbon-nitrogen bond in imidazolone-5-propanoate to yield N-formimidoyl-L-glutamate. It is the third step in the universal histidine degradation pathway.
  Evidence for the pathway: by sequence model

Pathway: L-histidine degradation into L-glutamate (amino-acid degradation) in Burkholderia ambifaria (strain MC40-6).
